A compound

Properties
Formula: C15H17NO4S
Exact mass: 307.0878
Mol weight: 307.37

Reactions
(1R)-Glutathionyl-(2R)-hydroxy-1,2-dihydronaphthalene <=> this compound (R07006)

Pathways
Metabolism of xenobiotics by cytochrome P450 (map00980)

This compound is (1R)-N-Acetyl-L-cysteinyl-(2R)-hydroxy-1,2-dihydronaphthalene.
KEGG compound C14797

Cross-references
PubChem: 17395795
ChEBI: 33996
J-GLOBAL: J564.068G
